iEC1344_C: Pentose phosphate pathway
Organism: Escherichia coli C
12 reactions and 15 genes.
The model file names no subsystems; reactions are grouped by the subsystem or pathway that their identifiers have in BiGG, VMH, KEGG or MetaCyc, so a group may be only a fragment of its pathway.

1. Glucose 6-phosphate dehydrogenase (G6PDH2r), EC 1.1.1.363, 1.1.1.49
   D-Glucose 6-phosphate + NADP+ <-> 6-phospho-D-glucono-1,5-lactone + H+ + NADPH  (cytosol)
   Genes: Zwf
   Rhea 15842, 15843; KEGG R00835; MetaNetX MNXR99907

2. 6-phosphogluconolactonase (PGL), EC 3.1.1.31
   6-phospho-D-glucono-1,5-lactone + H2O -> 6-Phospho-D-gluconate + H+  (cytosol)
   Genes: Pgl
   Rhea 12559, 12556; KEGG R02035; MetaNetX MNXR102539

3. 6-phosphogluconate dehydratase (EDD), EC 4.2.1.12
   6-Phospho-D-gluconate -> 2-Dehydro-3-deoxy-D-gluconate 6-phosphate + H2O  (cytosol)
   Genes: Edd
   Rhea 17280, 17278; KEGG R02036; MetaNetX MNXR97898

4. 2-dehydro-3-deoxy-phosphogluconate aldolase (EDA), EC 4.1.2.14, 4.1.2.55
   2-Dehydro-3-deoxy-D-gluconate 6-phosphate -> Glyceraldehyde 3-phosphate + Pyruvate  (cytosol)
   Genes: Eda
   Rhea 17092, 17091; KEGG R05605; MetaNetX MNXR97897

5. Transaldolase (TALA), EC 2.2.1.2
   Glyceraldehyde 3-phosphate + Sedoheptulose 7-phosphate <-> D-Erythrose 4-phosphate + D-Fructose 6-phosphate  (cytosol)
   Genes: TalA or TalB
   Rhea 17056, 17055; KEGG R01827; MetaNetX MNXR104715

6. Sedoheptulose 1,7-bisphosphate D-glyceraldehyde-3-phosphate-lyase (FBA3), EC 4.1.2.13
   Sedoheptulose 1,7-bisphosphate <-> Dihydroxyacetone phosphate + D-Erythrose 4-phosphate  (cytosol)
   Genes: FbaA
   Rhea 30167, 30170; KEGG R01829; MetaNetX MNXR99461

7. Transketolase (TKT2), EC 2.2.1.1
   D-Erythrose 4-phosphate + D-Xylulose 5-phosphate <-> D-Fructose 6-phosphate + Glyceraldehyde 3-phosphate  (cytosol)
   Genes: TktA or TktB
   Rhea 27627, 27628; KEGG R01830; MetaNetX MNXR104869

8. Transketolase (TKT1), EC 2.2.1.1
   Alpha-D-Ribose 5-phosphate + D-Xylulose 5-phosphate <-> Glyceraldehyde 3-phosphate + Sedoheptulose 7-phosphate  (cytosol)
   Genes: TktA or TktB
   MetaNetX MNXR104868

9. Phosphofructokinase (s7p) (PFK_3), EC 2.7.1.11
   ATP + Sedoheptulose 7-phosphate -> ADP + H+ + Sedoheptulose 1,7-bisphosphate  (cytosol)
   Genes: PfkA
   Rhea 31445, 31446; KEGG R01843; MetaNetX MNXR102510

10. Phosphogluconate dehydrogenase (GND), EC 1.1.1.44, 1.1.1.351
   6-Phospho-D-gluconate + NADP+ -> CO2 + NADPH + D-Ribulose 5-phosphate  (cytosol)
   Genes: Gnd
   Rhea 10116, 10117; KEGG R01528; MetaNetX MNXR100389

11. Ribulose 5-phosphate 3-epimerase (RPE), EC 5.1.3.1
   D-Ribulose 5-phosphate <-> D-Xylulose 5-phosphate  (cytosol)
   Genes: Deleted or Rpe
   Rhea 13677, 13680; KEGG R01529; MetaNetX MNXR104083

12. Ribose-5-phosphate isomerase (RPI), EC 5.3.1.6
   Alpha-D-Ribose 5-phosphate <-> D-Ribulose 5-phosphate  (cytosol)
   Genes: RpiA or RpiB
   MetaNetX MNXR104084